hp26695 (BioModels MODEL2404260001): Transport reactions (part 2 of 2)
Organism: an unnamed organism
286 reactions and 101 genes.
The model assigns no subsystems; reactions are grouped by the KEGG pathway of their KEGG reaction, so a group may be only a fragment of its pathway.

- 2-Oxoglutarate [extracellular space] ⇌ 2-Oxoglutarate [periplasm]. Alpha-ketoglutarate transport via diffusion (extracellular to periplasm), encoded by motB [HP0816].
- 2-Oxoglutarate [periplasm] + H+ [periplasm] ⇌ 2-Oxoglutarate [cytosol] + H+ [cytosol]. 2-oxoglutarate reversible transport via symport (periplasm), encoded by HP1091.
- D-Alanine [extracellular space] ⇌ D-Alanine [periplasm]. D-Alanine transport via diffusion (extracellular to periplasm), encoded by motB [HP0816].
- D-Alanine [periplasm] + H+ [periplasm] ⇌ D-Alanine [cytosol] + H+ [cytosol]. D-alanine transport in via proton symport (periplasm), encoded by HP1017.
- L-Arginine [extracellular space] ⇌ L-Arginine [periplasm]. L-arginine transport via diffusion (extracellular to periplasm), encoded by motB [HP0816].
- L-Arginine [cytosol] + H+ [periplasm] ⇌ L-Arginine [periplasm] + H+ [cytosol]. L-arginine transport out via proton antiport (cytoplasm to periplasm), encoded by HP1017.
- L-Arginine [periplasm] + ATP C10H12N5O13P3 [cytosol] + H2O [cytosol] → ADP C10H12N5O10P2 [cytosol] + L-Arginine [cytosol] + H+ [cytosol] + Phosphate [cytosol]. L-arginine transport via ABC system (periplasm) (EC 3.6.3.21), encoded by HP0940 or HP0939 or HP1172.
- CO2 [extracellular space] ⇌ CO2 [periplasm]. CO2 transport via diffusion (extracellular to periplasm), encoded by motB [HP0816].
- CO2 [periplasm] ⇌ CO2 [cytosol]. CO2 transporter via diffusion (periplasm), spontaneous (no gene).
- L-Cysteine [extracellular space] ⇌ L-Cysteine [periplasm]. L-cysteine transport via diffusion (extracellular to periplasm), encoded by motB [HP0816].
- ATP C10H12N5O13P3 [cytosol] + L-Cysteine [periplasm] + H2O [cytosol] → ADP C10H12N5O10P2 [cytosol] + L-Cysteine [cytosol] + H+ [cytosol] + Phosphate [cytosol]. L-cysteine uptake via ABC system (periplasm) (EC 3.6.3.21), encoded by HP0940 or HP0939 or HP1172.
- Deoxyadenosine [extracellular space] ⇌ Deoxyadenosine [periplasm]. Deoxyadenosine transport via diffusion (extracellular to periplasm), encoded by motB [HP0816].
- Deoxyadenosine [periplasm] + H+ [periplasm] → Deoxyadenosine [cytosol] + H+ [cytosol]. Deoxyadenosine transport in via proton symport (periplasm), encoded by nupC [HP1180].
- Deoxycytidine [extracellular space] ⇌ Deoxycytidine [periplasm]. Deoxycytidine transport via diffusion (extracellular to periplasm), encoded by motB [HP0816].
- Deoxycytidine [periplasm] + H+ [periplasm] → Deoxycytidine [cytosol] + H+ [cytosol]. Deoxycytidine transport in via proton symport (periplasm), encoded by nupC [HP1180].
- Deoxyuridine [extracellular space] ⇌ Deoxyuridine [periplasm]. Deoxyuridine transport via diffusion (extracellular to periplasm), encoded by motB [HP0816].
- Deoxyuridine [periplasm] + H+ [periplasm] → Deoxyuridine [cytosol] + H+ [cytosol]. Deoxyuridine transport in via proton symport (periplasm), encoded by nupC [HP1180].
- Sodium [extracellular space] ⇌ Sodium [periplasm]. Sodium transport via diffusion (extracellular to periplasm), encoded by motB [HP0816].
- 2 H+ [periplasm] + Sodium [cytosol] ⇌ 2 H+ [cytosol] + Sodium [periplasm]. Sodium proton antiporter (H:NA is 2) (periplasm), encoded by nhaA [HP1552] or HP1183.
- L-Arabinose [extracellular space] ⇌ L-Arabinose [periplasm]. L-arabinose transport via diffusion (extracellular to periplasm), encoded by motB [HP0816].
- L-Arabinose [periplasm] + H+ [periplasm] → L-Arabinose [cytosol] + H+ [cytosol]. L-arabinose transport via proton antiport (periplasm), encoded by sotB [HP1185].
- L-Fucose [extracellular space] ⇌ L-Fucose [periplasm]. L-fucose transport via diffusion (extracellular to periplasm), encoded by motB [HP0816].
- L-Fucose [periplasm] + H+ [periplasm] ⇌ L-Fucose [cytosol] + H+ [cytosol]. L-fucose transport via proton symport (periplasm), no gene assigned.
- D-Xylose [extracellular space] ⇌ D-Xylose [periplasm]. D-xylose transport via diffusion (extracellular to periplasm), encoded by motB [HP0816].
- H+ [periplasm] + D-Xylose [periplasm] → D-Xylose [cytosol] + H+ [cytosol]. D-xylose transport in via proton symport (periplasm), encoded by sotB [HP1185].
- ATP C10H12N5O13P3 [cytosol] + H2O [cytosol] + D-Xylose [periplasm] → ADP C10H12N5O10P2 [cytosol] + H+ [cytosol] + Phosphate [cytosol] + D-Xylose [cytosol]. D-xylose transport via ABC system (periplasm), encoded by HP0179 or HP0613 or HP0853 or HP1220 or HP0611 or HP0612.
- D-Glucose 6-phosphate [extracellular space] ⇌ D-Glucose 6-phosphate [periplasm]. Glucose 6-phosphate transport via diffusion (extracellular to periplasm), encoded by motB [HP0816].
- D-Glucose 6-phosphate [periplasm] + 2 Phosphate [cytosol] → D-Glucose 6-phosphate [cytosol] + 2 Phosphate [periplasm]. Glucose-6-phosphate transport via phosphate antiport (periplasm), encoded by sotB [HP1185].
- D-Ribose [extracellular space] ⇌ D-Ribose [periplasm]. Ribose transport via diffusion (extracellular to periplasm), encoded by motB [HP0816].
- ATP C10H12N5O13P3 [cytosol] + H2O [cytosol] + D-Ribose [periplasm] → D-Ribose [cytosol] + ADP C10H12N5O10P2 [cytosol] + H+ [cytosol] + Phosphate [cytosol]. D-ribose transport via ABC system (periplasm) (EC 3.6.3.17), encoded by HP0179 or HP0613 or HP0853 or HP1220 or HP0611 or HP0612.
- D-Fructose 6-phosphate [extracellular space] ⇌ D-Fructose 6-phosphate [periplasm]. Fructose 6-phosphate transport via diffusion (extracellular to periplasm), encoded by motB [HP0816].
- D-Fructose 6-phosphate [periplasm] + 2 Phosphate [cytosol] → D-Fructose 6-phosphate [cytosol] + 2 Phosphate [periplasm]. Fructose-6-phosphate transport via phosphate antiport (periplasm), encoded by sotB [HP1185].
- 2 Hydroxybutyrate [extracellular space] ⇌ 2 Hydroxybutyrate [periplasm]. 2 Hydroxybutyrate exchange via diffusion (extracellular to periplasm), encoded by motB [HP0816].
- 2 Hydroxybutyrate [periplasm] + 2 H+ [periplasm] → 2 Hydroxybutyrate [cytosol] + 2 H+ [cytosol]. 2 hydroxybutyrate cotransport with proton (periplasm), no gene assigned.
- Gly glu L [extracellular space] ⇌ Gly glu L [periplasm]. Gly glu transport via diffusion (extracellular to periplasm), encoded by motB [HP0816].
- ATP C10H12N5O13P3 [cytosol] + Gly glu L [periplasm] + H2O [cytosol] → Gly glu L [cytosol] + ADP C10H12N5O10P2 [cytosol] + H+ [cytosol] + Phosphate [cytosol]. Dipeptide transport via ABC system  gly glu, encoded by (HP0298 and HP0299 and HP0300 and HP0301 and HP0302) or (HP0251 and HP0250).
- Ala L asp L [extracellular space] ⇌ Ala L asp L [periplasm]. ala asp transport via diffusion (extracellular to periplasm), encoded by motB [HP0816].
- ATP C10H12N5O13P3 [cytosol] + Ala L asp L [periplasm] + H2O [cytosol] → Ala L asp L [cytosol] + ADP C10H12N5O10P2 [cytosol] + H+ [cytosol] + Phosphate [cytosol]. Dipeptide transport via ABC system ala asp (periplasm) (EC 3.6.3.23), encoded by (HP0298 and HP0299 and HP0300 and HP0301 and HP0302) or (HP0251 and HP0250).
- Ala-Gln [extracellular space] ⇌ Ala-Gln [periplasm]. ala gln transport via diffusion (extracellular to periplasm), encoded by motB [HP0816].
- Ala-Gln [periplasm] + ATP C10H12N5O13P3 [cytosol] + H2O [cytosol] → Ala-Gln [cytosol] + ADP C10H12N5O10P2 [cytosol] + H+ [cytosol] + Phosphate [cytosol]. Dipeptide transport via ABC system ala gln (periplasm) (EC 3.6.3.23), encoded by (HP0298 and HP0299 and HP0300 and HP0301 and HP0302) or (HP0251 and HP0250).
- L-Lyxose [extracellular space] ⇌ L-Lyxose [periplasm]. L-Lyxose transport via diffusion (extracellular to periplasm), encoded by motB [HP0816].
- H+ [periplasm] + L-Lyxose [periplasm] → L-Lyxose [cytosol] + H+ [cytosol]. L-Lyxose transport via proton symport (periplasm), encoded by sotB [HP1185].
- Glycogen [extracellular space] ⇌ Glycogen [periplasm]. L-Lyxose transport via diffusion (extracellular to periplasm), encoded by motB [HP0816].
- Glycogen [periplasm] ⇌ Glycogen [cytosol]. Glycogen transport in (periplasm), no gene assigned.
- D Arabinose [extracellular space] ⇌ D Arabinose [periplasm]. D-arabinose transport via diffusion (extracellular to periplasm), encoded by motB [HP0816].
- D Arabinose [periplasm] + H+ [periplasm] → D Arabinose [cytosol] + H+ [cytosol]. D-arabinose transport via proton symport (periplasm), encoded by sotB [HP1185].
- 5-Dehydro-D-gluconate [extracellular space] ⇌ 5-Dehydro-D-gluconate [periplasm]. 5-Dehydro-D-gluconate transport via diffusion (extracellular to periplasm), encoded by motB [HP0816].
- 5-Dehydro-D-gluconate [periplasm] + H+ [periplasm] → 5-Dehydro-D-gluconate [cytosol] + H+ [cytosol]. 5-Dehydro-D-gluconate transport via proton symport, reversible (periplasm), encoded by sotB [HP1185].
- Dihydroxyacetone [extracellular space] ⇌ Dihydroxyacetone [periplasm]. Dihydroxyacetone transport via diffusion (extracellular to periplasm), encoded by motB [HP0816].
- Dihydroxyacetone [periplasm] ⇌ Dihydroxyacetone [cytosol]. Dihydroxyacetone transport via facilitated diffusion (periplasm), no gene assigned.
- D-Glucuronate [extracellular space] ⇌ D-Glucuronate [periplasm]. D-glucuronat transport via diffusion (extracellular to periplasm), encoded by motB [HP0816].
- D-Glucuronate [periplasm] + H+ [periplasm] → D-Glucuronate [cytosol] + H+ [cytosol]. D-glucuronate transport via proton symport, reversible (periplasm), encoded by sotB [HP1185].
- D-Psicose [extracellular space] ⇌ D-Psicose [periplasm]. D-psicose transport via diffusion (extracellular to periplasm), encoded by motB [HP0816].
- D-Psicose [periplasm] + ATP C10H12N5O13P3 [cytosol] + H2O [cytosol] → D-Psicose [cytosol] + ADP C10H12N5O10P2 [cytosol] + H+ [cytosol] + Phosphate [cytosol]. psicose transport via ABC system (periplasm) (EC 3.6.3.17), no gene assigned.
- Dextrin [extracellular space] ⇌ Dextrin [periplasm]. Dextrin transport (extracellular to periplasm), encoded by motB [HP0816].
- Dextrin [periplasm] + H+ [periplasm] ⇌ Dextrin [cytosol] + H+ [cytosol]. Dextrin transportpp, no gene assigned.
- Copper [extracellular space] ⇌ Copper [periplasm]. Copper (Cu+2) transport via diffusion (extracellular to periplasm), encoded by motB [HP0816].
- Copper [periplasm] → Copper [cytosol]. Copper transport in via permease (no H+), no gene assigned.
- ATP C10H12N5O13P3 [cytosol] + Copper [cytosol] + H2O [cytosol] → ADP C10H12N5O10P2 [cytosol] + Copper [periplasm] + H+ [cytosol] + Phosphate [cytosol]. Copper (Cu+2) ABC transporter (periplasm) (EC 3.6.3.-, 3.6.3.4), encoded by copA [HP1072] or HP1073.
- Molybdate [extracellular space] ⇌ Molybdate [periplasm]. Molybdate transport via diffusion (extracellular to periplasm), encoded by motB [HP0816].
- ATP C10H12N5O13P3 [cytosol] + H2O [cytosol] + Molybdate [periplasm] → Molybdate [cytosol] + ADP C10H12N5O10P2 [cytosol] + H+ [cytosol] + Phosphate [cytosol]. Molybdate transport via ABC system (periplasm) (EC 3.6.3.29), encoded by (HP0888 and HP0889) or (HP0473 and HP0474 and HP0475).
- Zinc [extracellular space] ⇌ Zinc [periplasm]. Zinc (Zn+2) transport via diffusion (extracellular to periplasm), encoded by motB [HP0816].
- Zinc [periplasm] → Zinc [cytosol]. Zinc transport in via permease (no H+), no gene assigned.
- ATP C10H12N5O13P3 [cytosol] + H2O [cytosol] + Zinc [cytosol] → ADP C10H12N5O10P2 [cytosol] + H+ [cytosol] + Phosphate [cytosol] + Zinc [periplasm]. Zinc (Zn+2) ABC transporter, efflux (periplasm) (EC 3.6.3.5), encoded by cadA [HP0791] or HP1503.
- H+ [periplasm] + Zinc [cytosol] → H+ [cytosol] + Zinc [periplasm]. Zinc (Zn+2) transport out via proton antiport (periplasm), encoded by HP0969 or HP1328 or HP1329.
- Magnesium [extracellular space] ⇌ Magnesium [periplasm]. Magnesium (Mg+2) transport via diffusion (extracellular to periplasm), encoded by motB [HP0816].
- Magnesium [periplasm] → Magnesium [cytosol]. Magnesium (+2) transport in via diffusion, encoded by corA [HP1344].
- 2 H+ [cytosol] + Magnesium [periplasm] ⇌ 2 H+ [periplasm] + Magnesium [cytosol]. Magnesium (Mg+2) transport in/out via proton antiport (periplasm), no gene assigned.
- Chloride [extracellular space] ⇌ Chloride [periplasm]. Chloride (Cl-1) transport via diffusion (extracellular to periplasm), encoded by motB [HP0816].
- Chloride [periplasm] + Sodium [periplasm] → Chloride [cytosol] + Sodium [cytosol]. chloride transporter via sodium symport(periplasm), encoded by HP0497 or HP0498.
- Potassium [extracellular space] ⇌ Potassium [periplasm]. Potassium transport via diffusion (extracellular to periplasm), encoded by motB [HP0816].
- ATP C10H12N5O13P3 [cytosol] + H2O [cytosol] + Potassium [periplasm] → ADP C10H12N5O10P2 [cytosol] + H+ [cytosol] + Potassium [cytosol] + Phosphate [cytosol]. Potassium ABC transporter (periplasm) (EC 3.6.3.10, 3.6.3.12), encoded by cadA [HP0791] or HP1503.
- H+ [periplasm] + Potassium [cytosol] → H+ [cytosol] + Potassium [periplasm]. Potassium transport out via proton antiport (periplasm), encoded by HP0490 or HP0471.
- Calcium [extracellular space] ⇌ Calcium [periplasm]. Calcium (Ca+2) transport via diffusion (extracellular to periplasm) (EC 3.6.3.8), encoded by motB [HP0816].
- ATP C10H12N5O13P3 [cytosol] + Calcium [periplasm] + H2O [cytosol] → ADP C10H12N5O10P2 [cytosol] + Calcium [cytosol] + H+ [cytosol] + Phosphate [cytosol]. Calcium transport via ABC system (periplasm) (EC 3.6.3.-), encoded by cadA [HP0791] or HP1503.
- Calcium [cytosol] → Calcium [periplasm]. Calcium (Ca+2) transport out via proton antiport (periplasm) (EC 7.2.-.-), encoded by HP0969 or HP1328 or HP1329.
- Methanol [extracellular space] ⇌ Methanol [periplasm]. Methanol transport via diffusion (extracellular to periplasm), encoded by motB [HP0816].
- Methanol [periplasm] ⇌ Methanol [cytosol]. Methanol reversible transport via diffusion (periplasm), spontaneous (no gene).
- ATP C10H12N5O13P3 [cytosol] + H2O [cytosol] + Phosphate [periplasm] → ADP C10H12N5O10P2 [cytosol] + H+ [cytosol] + 2 Phosphate [cytosol]. Phosphate transport via ABC system (uptake, periplasm) (EC 3.6.3.27, 7.3.2.1), encoded by cadA [HP0791] or HP1503.
- Iron (Fe3+) [extracellular space] ⇌ Iron (Fe3+) [periplasm]. Iron (III) transport via diffusion (extracellular to periplasm), encoded by motB [HP0816].
- ATP C10H12N5O13P3 [cytosol] + Iron (Fe3+) [periplasm] + H2O [cytosol] → ADP C10H12N5O10P2 [cytosol] + Iron (Fe3+) [cytosol] + H+ [cytosol] + Phosphate [cytosol]. Iron (III) transport via ABC system (periplasm to cytoplasm) (EC 3.6.3.30), encoded by HP0888 and HP0889.
- Deoxyribose [extracellular space] ⇌ Deoxyribose [periplasm]. Deoxyribose transport via diffusion extracellular to periplasm, encoded by motB [HP0816].
- Deoxyribose [periplasm] + H+ [periplasm] → Deoxyribose [cytosol] + H+ [cytosol]. Deoxy D ribose transport via proton symport periplasm, encoded by nupC [HP1180].
- 4'-Dephosphorylated 1-PEtN-KDO-lipid A [cytosol] + H2O [cytosol] → (R)-3-(Tetradecanoyloxy)hexadecanoic acid [cytosol] + H. pylori KDO-lipid A [periplasm]. 1-PEtN-KDO-lipid-A phosphohydrolase (EC 3.1.1.-), encoded by HP0694.
- D-Lactate [extracellular space] ⇌ D-Lactate [periplasm]. D-lactate transport via diffusion (extracellular to periplasm), encoded by motB [HP0816].
- H+ [periplasm] + D-Lactate [periplasm] ⇌ H+ [cytosol] + D-Lactate [cytosol]. D-lactate transport via proton symport (periplasm), encoded by HP0141 or HP0140.
- ATP C10H12N5O13P3 [cytosol] + H2O [cytosol] + Lipopolysacharide Hp specific [cytosol] → Lipopolysacharide Hp specific [periplasm] + Phosphate [cytosol] + ADP C10H12N5O10P2 [cytosol] + H+ [cytosol]. Lipopolysaccharide core translocase, encoded by HP1082 or HP0600 or HP1206.
- ATP C10H12N5O13P3 [cytosol] + H2O [cytosol] + Phosphatidylethanolamine Hp specific [cytosol] → Phosphatidylethanolamine Hp specific [periplasm] + Phosphate [cytosol] + ADP C10H12N5O10P2 [cytosol] + H+ [cytosol]. Phosphatidylethanolamine transport via ABC system (EC 7.5.2.6), encoded by HP1082 or HP0600 or HP1206.
- ATP C10H12N5O13P3 [cytosol] + H2O [cytosol] + Phosphatidylglycerol Hp specific [cytosol] → Phosphatidylglycerol Hp specific [periplasm] + Phosphate [cytosol] + ADP C10H12N5O10P2 [cytosol] + H+ [cytosol]. Phosphatidylglycerol  transport via ABC system, encoded by HP1082 or HP0600 or HP1206.
- Undecaprenyl-diphospho-N-acetylmuramoyl-(N-acetylglucosamine)-L-ala-D-glu-meso-2,6-diaminopimeloyl-D-ala-D-ala [cytosol] → H+ [cytosol] + Crosslinked peptidoglycan [periplasm] + Undecaprenyl diphosphate [cytosol]. Peptidoglycan subunit synthesis, encoded by HP0597.
- Undecaprenyl-diphospho-N-acetylmuramoyl-(N-acetylglucosamine)-L-ala-D-glu-meso-2,6-diaminopimeloyl-D-ala-D-ala [cytosol] ⇌ Undecaprenyl-diphospho-N-acetylmuramoyl-(N-acetylglucosamine)-L-ala-D-glu-meso-2,6-diaminopimeloyl-D-ala-D-ala [periplasm]. lipid II flippase, encoded by murJ [HP0885].
- Co2+ [extracellular space] ⇌ Co2+ [periplasm]. Cobalt (Co+2) transport via diffusion (extracellular to periplasm), encoded by motB [HP0816].
- Co2+ [periplasm] → Co2+ [cytosol]. Cobalt transport in via permease (no H+), encoded by corA [HP1344].
- Co2+ [cytosol] + ATP C10H12N5O13P3 [cytosol] + H2O [cytosol] → ADP C10H12N5O10P2 [cytosol] + Co2+ [periplasm] + H+ [cytosol] + Phosphate [cytosol]. Cobalt (Co+2) ABC transporter (periplasm), encoded by cadA [HP0791] or HP1503.
- Gly-Gln [extracellular space] ⇌ Gly-Gln [periplasm]. gly gln transport via diffusion (extracellular to periplasm), encoded by motB [HP0816].
- Gly-Gln [periplasm] + 2 ATP C10H12N5O13P3 [cytosol] + 2 H2O [cytosol] → Gly-Gln [cytosol] + 2 ADP C10H12N5O10P2 [cytosol] + 2 Phosphate [cytosol] + 2 H+ [cytosol]. Dipeptide transport via ABC system gly-gln (periplasm) (EC 3.6.3.23), encoded by (HP0298 and HP0299 and HP0300 and HP0301 and HP0302) or (HP0251 and HP0250).
- Ala L glu L [extracellular space] ⇌ Ala L glu L [periplasm]. ala glu transport via diffusion (extracellular to periplasm), encoded by motB [HP0816].
- Ala L glu L [periplasm] + ATP C10H12N5O13P3 [cytosol] + H2O [cytosol] → Ala L glu L [cytosol] + ADP C10H12N5O10P2 [cytosol] + Phosphate [cytosol] + H+ [cytosol]. Dipeptide transport via ABC system ala glu (periplasm) (EC 3.6.3.23), encoded by (HP0298 and HP0299 and HP0300 and HP0301 and HP0302) or (HP0251 and HP0250).
- Gly asn L [extracellular space] ⇌ Gly asn L [periplasm]. gly asn transport via diffusion (extracellular to periplasm), encoded by motB [HP0816].
- Gly asn L [periplasm] + ATP C10H12N5O13P3 [cytosol] + H2O [cytosol] → Gly asn L [cytosol] + ADP C10H12N5O10P2 [cytosol] + Phosphate [cytosol] + H+ [cytosol]. Dipeptide transport via ABC system gly asn (periplasm) (EC 3.A.1.5.-), encoded by (HP0298 and HP0299 and HP0300 and HP0301 and HP0302) or (HP0251 and HP0250).
- Cadmium [extracellular space] ⇌ Cadmium [periplasm]. Cadmium (Cd+2) transport via diffusion (extracellular to periplasm), encoded by motB [HP0816].
- Cadmium [periplasm] → Cadmium [cytosol]. Cadmium (+2) transport in via permease (no H+), no gene assigned.
- Cadmium [cytosol] + ATP C10H12N5O13P3 [cytosol] + H2O [cytosol] → Cadmium [periplasm] + ADP C10H12N5O10P2 [cytosol] + H+ [cytosol] + Phosphate [cytosol]. Cadmium (Cd+2) ABC transporter (periplasm) (EC 3.6.3.3, 3.6.3.46), encoded by cadA [HP0791] or HP1503.
- Cadmium [cytosol] + H+ [periplasm] → Cadmium [periplasm] + H+ [cytosol]. Cadmium (Cd+2) transport out via proton antiport (periplasm), encoded by HP0969 or HP1328 or HP1329.
- Glycerol [cytosol] ⇌ Glycerol [periplasm]. Glycerol transport via channel (periplasm), spontaneous (no gene).
- Glycerol [extracellular space] ⇌ Glycerol [periplasm]. Glycerol transport via diffusion (extracellular to periplasm), encoded by motB [HP0816].
- D-Methionine [extracellular space] ⇌ D-Methionine [periplasm]. D-methionine transport via diffusion (extracellular to periplasm), encoded by motB [HP0816].
- D-Methionine [periplasm] + ATP C10H12N5O13P3 [cytosol] + H2O [cytosol] → D-Methionine [cytosol] + ADP C10H12N5O10P2 [cytosol] + H+ [cytosol] + Phosphate [cytosol]. D-methionine transport via ABC system (periplasm), encoded by HP0940 or HP0939 or HP1172.
- ATP C10H12N5O13P3 [cytosol] + Reduced glutathione [cytosol] + H2O [cytosol] → Reduced glutathione [periplasm] + ADP C10H12N5O10P2 [cytosol] + H+ [cytosol] + Phosphate [cytosol]. Glutathione export via ABC system (cytoplasm to periplasm), encoded by HP1082 or HP0600 or HP1206.
- Cu+ [cytosol] + ATP C10H12N5O13P3 [cytosol] + H2O [cytosol] → Cu+ [periplasm] + ADP C10H12N5O10P2 [cytosol] + H+ [cytosol] + Phosphate [cytosol]. Copper (Cu +1) ABC transporter (periplasm) (EC 3.6.3.-, 3.6.3.4), encoded by copA [HP1072] or HP1073.
- D-Allose [extracellular space] ⇌ D-Allose [periplasm]. Allose transport via diffusion (extracellular to periplasm), encoded by motB [HP0816].
- D-Allose [periplasm] + ATP C10H12N5O13P3 [cytosol] + H2O [cytosol] → D-Allose [cytosol] + ADP C10H12N5O10P2 [cytosol] + H+ [cytosol] + Phosphate [cytosol]. D-allose transport via ABC system (periplasm) (EC 3.6.3.17), encoded by HP0250.
- L-Asparagine [extracellular space] ⇌ L-Asparagine [periplasm]. L-asparagine transport via diffusion (extracellular to periplasm), encoded by motB [HP0816].
- L-Asparagine [periplasm] + ATP C10H12N5O13P3 [cytosol] + H2O [cytosol] → ADP C10H12N5O10P2 [cytosol] + L-Asparagine [cytosol] + H+ [cytosol] + Phosphate [cytosol]. L-asparagine transport via ABC system (periplasm) (EC 3.6.3.21), encoded by HP0940 or HP0939 or HP1172.
- L-Asparagine [periplasm] + H+ [periplasm] ⇌ L-Asparagine [cytosol] + H+ [cytosol]. L-asparagine reversible transport via proton symport (periplasm), encoded by HP1017.
- Manganese [extracellular space] ⇌ Manganese [periplasm]. Manganese (Mn+2) transport via diffusion (extracellular to periplasm), encoded by motB [HP0816].
- Manganese [periplasm] → Manganese [cytosol]. Manganese transport in via permease (no H+), encoded by corA [HP1344].
- H+ [periplasm] + Manganese [cytosol] → H+ [cytosol] + Manganese [periplasm]. Manganese (Mn+2) transport out via proton antiport (periplasm), no gene assigned.
- L-alanylglycine [extracellular space] ⇌ L-alanylglycine [periplasm]. ala gly transport via diffusion (extracellular to periplasm), encoded by motB [HP0816].
- L-alanylglycine [periplasm] + ATP C10H12N5O13P3 [cytosol] + H2O [cytosol] → L-alanylglycine [cytosol] + ADP C10H12N5O10P2 [cytosol] + H+ [cytosol] + Phosphate [cytosol]. Dipeptide transport via ABC system ala gly (periplasm), encoded by (HP0298 and HP0299 and HP0300 and HP0301 and HP0302) or (HP0251 and HP0250).
- D-Galacturonate [extracellular space] ⇌ D-Galacturonate [periplasm]. D-galacturonate transport via diffusion (extracellular to periplasm), encoded by motB [HP0816].
- D-Galacturonate [periplasm] + H+ [periplasm] ⇌ D-Galacturonate [cytosol] + H+ [cytosol]. D-galacturonate transport via proton symport, reversible (periplasm), no gene assigned.
- L-alanine-D-glutamate-meso-2,6-diaminoheptanedioate [extracellular space] ⇌ L-alanine-D-glutamate-meso-2,6-diaminoheptanedioate [periplasm]. LalaDgluMdap (tripeptide) transport via diffusion (extracellular to periplasm), encoded by motB [HP0816].
- L-alanine-D-glutamate-meso-2,6-diaminoheptanedioate [periplasm] + ATP C10H12N5O13P3 [cytosol] + H2O [cytosol] → L-alanine-D-glutamate-meso-2,6-diaminoheptanedioate [cytosol] + ADP C10H12N5O10P2 [cytosol] + H+ [cytosol] + Phosphate [cytosol]. Tripeptide (LalaDgluMdap) transport via ABC system (periplasm), no gene assigned.
- Biotin [extracellular space] ⇌ Biotin [periplasm]. Biotin transport via diffusion (extracellular to periplasm), encoded by motB [HP0816].
- Biotin [periplasm] + H+ [periplasm] → Biotin [cytosol] + H+ [cytosol]. Biotin transport via proton symport (periplasm), no gene assigned.
- Quinate [extracellular space] ⇌ Quinate [periplasm]. Quinate transport via diffusion (extracellular to periplasm), encoded by motB [HP0816].
- Quinate [periplasm] ⇌ Quinate [cytosol]. Quinate transport (periplasm), no gene assigned.
- 1-deoxy-D-xylulose [extracellular space] ⇌ 1-deoxy-D-xylulose [periplasm]. 1-deoxy-d-xyluose transport, encoded by motB [HP0816].
- 1-deoxy-D-xylulose [periplasm] + H+ [periplasm] → 1-deoxy-D-xylulose [cytosol] + H+ [cytosol]. 1-deoxy-d-xyluose transport, no gene assigned.
- Glycolate [extracellular space] ⇌ Glycolate [periplasm]. Glycolate transport via diffusion (extracellular to periplasm), encoded by motB [HP0816].
- Glycolate [periplasm] + H+ [periplasm] ⇌ H+ [cytosol] + Glycolate [cytosol]. Glycolate transport via proton symport, reversible (periplasm), no gene assigned.
- D-Glucosamine 6-phosphate [extracellular space] ⇌ D-Glucosamine 6-phosphate [periplasm]. D-glucosamine 6-phosphate transport via diffusion (extracellular to periplasm), encoded by motB [HP0816].
- D-Glucosamine 6-phosphate [periplasm] + 2 Phosphate [cytosol] → D-Glucosamine 6-phosphate [cytosol] + 2 Phosphate [periplasm]. D-Glucosamine 6-phosphate transport via phosphate antiport (periplasm), no gene assigned.
- Ethanolamine [extracellular space] ⇌ Ethanolamine [periplasm]. Ethanolamine transport via diffusion (extracellular), encoded by motB [HP0816].
- Ethanolamine [periplasm] + H+ [periplasm] → Ethanolamine [cytosol] + H+ [cytosol]. Ethanolamine transport in via proton symport, no gene assigned.
- 4 Ferrocytochrome c-553 [cytosol] + O2 [cytosol] + 2 H+ [cytosol] → 4 Ferricytochrome c-553 [cytosol] + Superoxide anion [cytosol] + 2 H+ [extracellular space]. CYOO HP (EC 1.9.3.1), encoded by HP0144 and HP0145 and HP0146 and ccoP [HP0147] and HP1227.
- 2 Ferricytochrome c-553 [cytosol] + 2 H+ [cytosol] + Menaquinol 6 [cytosol] → 2 Ferrocytochrome c-553 [cytosol] + 4 H+ [extracellular space] + Menaquinone 6 [cytosol]. BC10 new, encoded by HP1227 and HP1540 and HP1539 and HP1538.
- 3 H+ [cytosol] + Menaquinone 6 [cytosol] + Nicotinamide adenine dinucleotide phosphate - reduced [cytosol] → 2 H+ [extracellular space] + Menaquinol 6 [cytosol] + Nicotinamide adenine dinucleotide phosphate [cytosol]. NDH 1, encoded by HP1260 and nuoB [HP1261] and HP1262 and nuoD [HP1263] and HP1264 and HP1265 and HP1266 and nuoH [HP1267] and nuoI [HP1268] and HP1269 and nuoK [HP1270] and HP1271 and HP1272 and nuoN [HP1273].